A drug

## Properties
- Formula: C6H15N2O2. Cl
- Exact mass: 182.0822
- Mol weight: 182.65

## Efficacy
- Antihypertensive (intraocular), Muscarinic acetylcholine receptor agonist

## Pathways of the targets
- Neuroactive ligand-receptor interaction (hsa04080)
- Cholinergic synapse (hsa04725)

## Class
- Neuropsychiatric agent
- DG01490  Muscarinic cholinergic receptor agonist
- DG01719  Parasympathomimetic agent
- Ophthalmic agent
- DG03201  Intraocular pressure lowering agent

This drug is Carbachol (JAN/USP/INN).
KEGG drug D00524
Also called: Miostat (TN)

## Classification
- Anatomical Therapeutic Chemical (ATC) classification > N NERVOUS SYSTEM > N07 OTHER NERVOUS SYSTEM DRUGS > N07A PARASYMPATHOMIMETICS > N07AB Choline esters > N07AB01 Carbachol
- Anatomical Therapeutic Chemical (ATC) classification > S SENSORY ORGANS > S01 OPHTHALMOLOGICALS > S01E ANTIGLAUCOMA PREPARATIONS AND MIOTICS > S01EB Parasympathomimetics > S01EB02 Carbachol
- USP drug classification > Ophthalmic Agents > Intraocular Pressure Lowering Agents > Cholinergic Agonists, Ophthalmic > Carbachol
- Drug groups > Neuropsychiatric agent > DG01490  Muscarinic cholinergic receptor agonist
- Drug groups > Neuropsychiatric agent > DG01719  Parasympathomimetic agent
- Drug groups > Ophthalmic agent > DG03201  Intraocular pressure lowering agent
- Drug classes > Ophthalmic agent > DG03201  Intraocular pressure lowering agent
- Target-based classification of drugs > G Protein-coupled receptors > Rhodopsin family > Acetylcholine (muscarinic) > CHRM

## Comment
- Choline ester
- ATC code: N07AB01 S01EB02
- Product: D00524<US>

## Cross-references
- CAS: 51-83-2
- PubChem: 7847590
- LigandBox: D00524
- NIKKAJI: J138.909B
